Poly[(arylene ethynylene)-alt-(arylene vinylene)]s Based on Anthanthrone and Its Derivatives: Synthesis and Photophysical, Electrochemical, Electroluminescent, and Photovoltaic Properties
Poly[(arylene ethynylene)-alt-(arylene vinylene)]s Based on Anthanthrone and Its Derivatives: Synthesis and Photophysical, Electrochemical, Electroluminescent, and Photovoltaic Properties. Suru Vivian John, et al. Macromolecules. 2017 Nov 14;50(21):8357-8371. PMC5688416, S1

. Reaction Pathway for the Synthesis of the PAE-AVs Polymers.
